MNXR164731: reaction in the MetaNetX namespace

Reaction: UDP + H(+) + guaiacol O-beta-D-glucopyranoside = UDP-alpha-D-glucose + guaiacol
Mass and charge balanced.
Compounds:
- UDP (MNXM1102128; chebi:58223), C9H11N2O12P2, charge -3, SMILES O=C1C=CN([C@@H]2O[C@H](COP(=O)([O-])OP(=O)([O-])[O-])[C@@H](O)[C@H]2O)C(=O)N1
- H(+) (MNXM1; mnx:PROTON), H, charge 1, SMILES [H+]
- guaiacol O-beta-D-glucopyranoside (MNXM819312; metacycM:CPD-21950), C13H18O7, charge 0, SMILES COC1=C(O[C@@H]2O[C@H](CO)[C@@H](O)[C@H](O)[C@H]2O)C=CC=C1
- UDP-alpha-D-glucose (MNXM1364019; chebi:58885), C15H22N2O17P2, charge -2, SMILES O=C1C=CN([C@@H]2O[C@H](COP(=O)([O-])OP(=O)([O-])O[C@H]3O[C@H](CO)[C@@H](O)[C@H](O)[C@H]3O)[C@@H](O)[C@H]2O)C(=O)N1
- guaiacol (MNXM731226; chebi:28591), C7H8O2, charge 0, SMILES COC1=CC=CC=C1O
EC numbers: 2.4.1

The same reaction in each source database:
- MetaCyc RXN-20311: UDP-alpha-D-glucose + guaiacol => guaiacol O-beta-D-glucopyranoside + UDP + H+
